L-proline biosynthesis in Xanthomonas oryzae pv. oryzae (strain PXO99A)

Class: Amino-acid biosynthesis

Sub-pathway: L-glutamate 5-semialdehyde from L-glutamate
Step 2 of 2: Gamma-glutamyl phosphate reductase, gene proA (PXO_00342), UniProt B2SHW6, EC 1.2.1.41
  L-glutamate 5-semialdehyde + phosphate + NADP(+) = L-glutamyl 5-phosphate + NADPH + H(+) [RHEA:19541]
  Location: Cytoplasm
  Function: Catalyzes the NADPH-dependent reduction of L-glutamate 5-phosphate into L-glutamate 5-semialdehyde and phosphate. The product spontaneously undergoes cyclization to form 1-pyrroline-5-carboxylate.
  Evidence for the pathway: by sequence model
